One subsystem of Published model iPP668, a genome-scale metabolic model of an organism that the file does not name: 17 reactions.
The model file names no subsystems; reactions are grouped by the subsystem or pathway that their identifiers have in BiGG, VMH, KEGG or MetaCyc, so a group may be only a fragment of its pathway.

1. Acetyl-CoA synthetase, EC 6.2.1.1
   ac + atp + coa -> accoa + amp + ppi  (cytoplasm)

2. Acetyl CoA synthetase, EC 6.2.1.1
   ac + atp + coa -> accoa + amp + ppi  (glyoxysome)

3. L alanine transaminase  mitochondrial, EC 2.6.1.2
   akg + ala-L <-> glu-L + pyr  (mitochondria)

4. Alcohol dehydrogenase  reverse rxn  acetaldehyde   ethanol   mitochondrial, EC 1.1.1.1, 1.1.1.71
   acald + h + nadh -> etoh + nad  (mitochondria)

5. Aldehyde dehydrogenase  acetylaldehyde  NADP   mitochondrial, EC 1.2.1.-, 1.2.1.4, 1.2.1.5
   acald + h2o + nadp -> ac + 2 h + nadph  (mitochondria)

6. Acetyl CoA synthetase, EC 6.2.1.1
   ac + atp + coa -> accoa + amp + ppi  (mitochondria)

7. Acetyl CoA hydrolase  mitochondrial  irreversible, EC 3.1.2.1
   accoa + h2o -> ac + coa + h  (mitochondria)

8. Homocitrate synthase
   accoa + akg + h2o -> coa + h + hcit  (mitochondria)

9. Glycine cleavage complex  lipoamide   mitochondrial, EC 1.8.1, 1.8.1.4
   dhlam + nad <-> h + lpam + nadh  (mitochondria)

10. Hydroxyacylglutathione hydrolase  mitochondrial, EC 3.1.2.6
   h2o + lgt-S -> gthrd + h + lac-D  (mitochondria)

11. Homocitrate synthase
   accoa + akg + h2o -> coa + h + hcit  (nucleus)

12. Malic enzyme  NAD   mitochondrial, EC 1.1.1.38, 1.1.1.39
   mal-L + nad -> co2 + nadh + pyr  (mitochondria)

13. Malic enzyme  NADP   mitochondrial, EC 1.1.1.40
   mal-L + nadp -> co2 + nadph + pyr  (mitochondria)

14. Pyruvate decarboxylase, EC 4.1.1.1
   h + pyr -> acald + co2  (cytoplasm)

15. Alcohol dehydrogenase  reverse rxn  acetaldehyde   ethanol, EC 1.1.1.1, 1.1.1.71
   acald + h + nadh -> etoh + nad  (cytoplasm)

16. Alcohol dehydrogenase (ethanol), EC 1.1.1.1, 1.1.1.71
   etoh + nad <-> acald + h + nadh  (cytoplasm)

17. Pyruvate decarboxylase  acetoin forming
   acald + h + pyr -> actn-R + co2  (cytoplasm)

Subsystem: Pyruvate metabolism